The metabolite NAD+ oscillates in a circadian manner
Mammalian circadian clock and metabolism – the epigenetic link. Marina Maria Bellet, et al. J Cell Sci. 2010 Nov 15;123(22):3837-3848. PMC2972271, F5

The metabolite NAD+ oscillates in a circadian manner. Recent studies (; ) have shown that the circadian clock machinery controls the cyclic synthesis of NAD+ through control of the NAD+ salvage pathway. The gene encoding the enzyme NAMPT, whose transcription is the rate-limiting step in the NAD+ salvage pathway, contains E-boxes and is controlled by CLOCK–BMAL1. A crucial step in the NAD+ salvage pathway is controlled by SIRT1, which also contributes to the regulation of the Nampt promoter by associating with CLOCK–BMAL1 in the CLOCK chromatin complex (see ). Thus, the feedback transcriptional loop of circadian regulation is closely linked to an enzymatic feedback loop. Through this regulation, SIRT1 controls the cellular levels of its own coenzyme NAD+. NAD+, nicotinamide adenin dinucleotide; NAM, nicotinamide; NMN, nicotinamide mononucleotide; ~, oscillation of CCGs (Nampt) and metabolites (NAD+).

Possible Homo sapiens genes, matched automatically to the figure's text: NAMPT, SIRT1, BMAL1, CLOCK
